# trafficking protein particle complex subunit 2
KEGG ortholog K20301
Symbol: TRAPPC2, TRS20

## Diseases
Spondyloepiphyseal dysplasia tarda (H00760)
Early-onset progressive encephalopathy (H02472)

## Functional classification
KEGG Orthology (KO) > Brite Hierarchies > Protein families: genetic information processing > Membrane trafficking
Membrane trafficking > Endosome - Golgi transport > Tethering complex > TRAPP complex II
Membrane trafficking > Endoplasmic reticulum (ER) - Golgi transport > Forward pathways > TRAPP complex I

## Genes in model organisms
Homo sapiens (human): TRAPPC2B, TRAPPC2L, TRAPPC2
Mus musculus (house mouse): Trappc2l, Trappc2b, Trappc2
Drosophila melanogaster (fruit fly): Trs20, CG9067
Caenorhabditis elegans (nematode): T10F2.5, sedl-1
Saccharomyces cerevisiae (budding yeast): TRS20
Arabidopsis thaliana (thale cress): AT1G80500, AT2G20930
Rattus norvegicus (rat): 100909916, Trappc2b, 134483393, 134483438, 134483539, Trappc2l, Trappc2ll1, Trappc2
Danio rerio (zebrafish): trappc2l, trappc2
Schizosaccharomyces pombe (fission yeast): trs20, tca17
Oryza sativa japonica (Japanese rice): 4329971, 4336326, 4347731

## References
Yip CK et al. Molecular architecture of the TRAPPII complex and implications for vesicle tethering. Nat Struct Mol Biol 17:1298-304 (2010) doi:10.1038/nsmb.1914
